Pathway figure: CD11b/CD18 (Mac-1) Is a Novel Surface Receptor for Extracellular Double-stranded RNA to Mediate Cellular Inflammatory Responses
Paper: CD11b/CD18 (Mac-1) Is a Novel Surface Receptor for Extracellular Double-stranded RNA to Mediate Cellular Inflammatory Responses. Hui Zhou, et al. J Immunol. ;190(1):115-125. PMC3529770, F7
Possible Homo sapiens genes, matched automatically to the figure's text: MAPK14, NFKB1, MAPK3, NFKB2, IRF3, MAPK12, RELA, MAPK1, MAPK11, MAPK13, MAPK10, RELB, REL, MAPK9, MAPK8, CYBB, TLR3

Caption: The membrane receptor TLR3 recognizes and binds internalized extracellular dsRNA only in acidified endosomes, and then activated TLR3 induces type I interferon production via interferon regulatory factor 3 (IRF3) and proinflammatory cytokine generation via the NFκB pathway. The present study identifies Mac-1 (CD11b/CD18 or CR3) as a novel PRR on the surface of macrophages. Mac-1 senses and binds extracellular dsRNA to facilitate the endocytosis of extracellular dsRNA thereby amplifying the TLR3-dependent signaling or to activate oxidative enzyme NOX2 to produce ROS thereby activating MAPK and NFκB pathways to induce proinflammatory cytokine production in a TLR3-independent manner.
